Organism: Saccharomyces cerevisiae S288C
Source: Gene Ontology annotations (SGD)

Activated targets (7):
- MMO1 (S000001527), Mmo1p: target of positive regulation of transcription by RNA polymerase II, mutant phenotype, PMID 27190003
- FBA1 (S000001543), fructose-bisphosphate aldolase FBA1: target of positive regulation of transcription by RNA polymerase II, mutant phenotype, PMID 27190003
- GPM1 (S000001635), phosphoglycerate mutase GPM1: target of positive regulation of transcription by RNA polymerase II, mutant phenotype, PMID 27190003
- TPI1 (S000002457), triose-phosphate isomerase TPI1: target of positive regulation of transcription by RNA polymerase II, mutant phenotype, PMID 27190003
- TDH3 (S000003424), glyceraldehyde-3-phosphate dehydrogenase (phosphorylating) TDH3: target of positive regulation of transcription by RNA polymerase II, mutant phenotype, PMID 27190003
- MPE1 (S000001542), cleavage polyadenylation factor subunit MPE1: target of positive regulation of antisense RNA transcription, mutant phenotype, PMID 27190003
- DET1 (S000002458), acid phosphatase DET1: target of positive regulation of antisense RNA transcription, mutant phenotype, PMID 27190003

Targets with both effects (3):
- NNR2 (S000001634), NADHX dehydratase: target of negative regulation of transcription by RNA polymerase II, direct assay, PMID 27190003; target of negative regulation of transcription by RNA polymerase II, mutant phenotype, PMID 27190003; target of positive regulation of antisense RNA transcription, direct assay, PMID 27190003; target of positive regulation of antisense RNA transcription, mutant phenotype, PMID 27190003
- PRI2 (S000001528), DNA primase subunit PRI2: target of negative regulation of transcription by RNA polymerase II, mutant phenotype, PMID 27190003; target of positive regulation of antisense RNA transcription, mutant phenotype, PMID 27190003
- PDX1 (S000003425), Pdx1p: target of negative regulation of transcription by RNA polymerase II, mutant phenotype, PMID 27190003; target of positive regulation of antisense RNA transcription, mutant phenotype, PMID 27190003

Regulon: GCR2 regulon
Regulator gene: S000005143, Gcr2p
